EC 4.6.1.16: tRNA-intron lyase (BRENDA) (part 2 of 2)
Reaction: pretRNA = a 3'-half-tRNA molecule with a 5'-OH end + a 5'-half-tRNA molecule with a 2',3'-cyclic phosphate end + an intron with a 2',3'-cyclic phosphate and a 5'-hydroxyl terminus

Localisation:
- cytoplasm; Homo sapiens, Saccharomyces cerevisiae [Weitzer 2007b, Dhungel 2012]
- membrane (integral membrane protein); Saccharomyces cerevisiae [Peebles 1983, Green 1990]
- membrane (soluble and membrane bound); Haloferax volcanii [Thompson 1989]
- mitochondrion; Saccharomyces cerevisiae [Yoshihisa 2007, Dhungel 2012]
- mitochondrion (mitochondrial cytosolic surface); Saccharomyces cerevisiae [Yoshihisa 2003]
- nucleus; Saccharomyces cerevisiae [Dhungel 2012]
- soluble (soluble and membrane bound); Haloferax volcanii [Thompson 1989]

Source tissue:
- HeLa cell; Homo sapiens [Stange 1988, Weitzer 2007a, Weitzer 2007b, Popow 2011]
- oocyte; Xenopus laevis [Gandini-Attardi 1990]

Variants:
- construction of a truncated fully active dimeric enzyme form lacking the N-terminal domain; Archaeoglobus fulgidus [Zhang 2004]
- introduction of the Crenarchaea specific loop, CSL, into AFU-EndA enhances its intron-cleaving activity irrespective of the position or motif of the intron; Archaeoglobus fulgidus [Hirata 2011]
- C122A (inactive); Homo sapiens [Popow 2011]
- D357A (site-directed mutagenesis); Candidatus Micrarchaeum acidiphilum [Fujishima 2011]
- D49A (site-directed mutagenesis, the mutation does not affect the enzyme activity); Aeropyrum pernix [Okuda 2011]
- E43A (site-directed mutagenesis, the mutation does not affect the enzyme activity); Aeropyrum pernix [Okuda 2011]
- E51A (site-directed mutagenesis, the mutation does not affect the enzyme activity); Aeropyrum pernix [Okuda 2011]
- F50A (site-directed mutagenesis, the mutant shows reduced enzyme activity compared to the wild-type enzyme); Aeropyrum pernix [Okuda 2011]
- H133A (site-directed mutagenesis, a catalytic site mutant, crystal structure determination); Aeropyrum pernix [Okuda 2011]
- H133A (site-directed mutagenesis, crystal structure determination); Aeropyrum pernix [Hirata 2011]
- H136A (site-directed mutagenesis of the catalytically essential residue results in an inactive mutant); Saccharolobus solfataricus [Calvin 2005]
- H257A (residue of the catalytic triad, 28-fold reduction in activity); Archaeoglobus fulgidus [Calvin 2008a]
- H257C (residue of the catalytic triad); Archaeoglobus fulgidus [Calvin 2008a]
- H257D (residue of the catalytic triad); Archaeoglobus fulgidus [Calvin 2008a]
- H257N (residue of the catalytic triad); Archaeoglobus fulgidus [Calvin 2008a]
- H297A (catalytically inactive); Saccharomyces cerevisiae [Dhungel 2012]
- K179A (site-directed mutagenesis, the mutant removes the BHB intron from the anticodon loop and the D-loop. However, AFU-CSL K179A can not remove the BHL intron correctly); Archaeoglobus fulgidus [Hirata 2011]
- K224E (site-directed mutagenesis); Candidatus Micrarchaeum acidiphilum [Fujishima 2011]
- K287E (residue of the catalytic triad, no activity in absence of divalent metal ions, activity observed in the presence of specific divalent metal ions); Archaeoglobus fulgidus [Calvin 2008a]
- K287Q (residue of the catalytic triad); Archaeoglobus fulgidus [Calvin 2008a]
- K287R (residue of the catalytic triad); Archaeoglobus fulgidus [Calvin 2008a]
- K44A (site-directed mutagenesis, the mutant shows a severe loss of enzyme activity, crystal structure determination); Aeropyrum pernix [Hirata 2011]
- K44A (site-directed mutagenesis, the mutant shows almost no enzyme activity); Aeropyrum pernix [Okuda 2011]
- P45A (site-directed mutagenesis, the mutant shows reduced enzyme activity compared to the wild-type enzyme); Aeropyrum pernix [Okuda 2011]
- R46A (site-directed mutagenesis, the mutant shows reduced enzyme activity compared to the wild-type enzyme); Aeropyrum pernix [Okuda 2011]
- R46A (site-directed mutagenesis, the substitution of R46 residue with alanine does not affect its substrate selectivity significantly, crystal structure determination); Aeropyrum pernix [Hirata 2011]
- Y246F (residue of the catalytic triad, 7-fold reduction in activity); Archaeoglobus fulgidus [Calvin 2008a]
- Y246F/H257A (residues of the catalytic triad, no activity); Archaeoglobus fulgidus [Calvin 2008a]
- Y246H (residue of the catalytic triad); Archaeoglobus fulgidus [Calvin 2008a]

Subunits:
- heteromeric endonuclease type; Nanoarchaeum equitans [Randau 2005]
- structure comparisons of EndA from Aeropyrum pernix and from Archaeaoglobus fulgidus, overview; Archaeoglobus fulgidus, Aeropyrum pernix [Hirata 2011]
- dimer; Thermoplasma acidophilum, Archaeoglobus fulgidus [Hirata 2019]
- dimer (2 * 37000, SDS-PAGE); Haloferax volcanii [Kleman-Leyer 1997]
- dimer (alpha-subunit possesses the catalytic residues and beta-subunit has weakhomology to the alpha-subunit, and contains no catalyticresidues); Saccharolobus solfataricus [Calvin 2007]
- dimer (heterodimeric enzyme with subunit encoded by genes endo1 and endo2, analysis of the quarternary structure, structure of catalytic subunit, overview); Saccharolobus solfataricus [Calvin 2005]
- dimer (heteromeric enzyme complex, both enzyme components are required for catalytic activity); Sulfurisphaera tokodaii [Yoshinari 2005a]
- dimer (homodimer, alpha'2 enzyme architecture, structure overview); Archaeoglobus fulgidus [Tocchini-Valentini 2005]
- dimer (homodimer, crystallization data); Archaeoglobus fulgidus [Li 2000]
- dimer (structure of the enzyme-BHB RNA complex, PDB code 2A9L, the dimer recognizes cooperatively a flipped-out bulge base and stabilizes sharply bent bulge backbones that are poised for an in-line cleavage reaction); Archaeoglobus fulgidus [Xue 2006]
- heterodimer; Saccharolobus solfataricus [Tocchini-Valentini 2011]
- heterotetramer; Saccharolobus solfataricus, Schizosaccharomyces pombe [Tocchini-Valentini 2009, Tocchini-Valentini 2011, Tocchini-Valentini 2012]
- homodimer; Thermoplasma acidophilum, Candidatus Micrarchaeum acidiphilum, Archaeoglobus fulgidus [Kim 2007, Hirata 2012, Tocchini-Valentini 2011]
- homodimer (the enzyme consists of two duplicated catalytic units and one structural unit encoded on a single gene, representing a three-unit architecture, the conserved L10-pocket interaction between catalytic and structural unit is necessary for the assembly, protein domain structure, overview); Candidatus Micrarchaeum acidiphilum [Fujishima 2011]
- homotetramer; Methanocaldococcus jannaschii [Tocchini-Valentini 2009, Tocchini-Valentini 2011, Tocchini-Valentini 2012]
- multimer (x * 100000, polypeptide A, + y * 52500, polypeptide B, + z * 40700, polypeptide C, + v * 29500, polypeptide D, + 4 minor polypeptides of MW 140000, 120000, 90000 and 70000 are detected in SDS-PAGE of most highly purified fraction, probably polypeptides B, C, and D exist as a trimeric complex and represent the tRNA splicing endonuclease); Saccharomyces cerevisiae [Green 1990]
- oligomer (heteromeric enzyme complex is composed of two components which are both required for catalytic activity); Sulfurisphaera tokodaii [Yoshinari 2005b]
- oligomer (human EndA complex: 53247 (subunit TSen2) + 18641 (subunit TSen15) + 33652 (subunit TSen34) + 58819 (subunit TSen54), calculated from sequence); Homo sapiens [Hirata 2019]
- tetramer; Methanocaldococcus jannaschii [Hirata 2019]
- tetramer (Sen54p, Sen2p, Sen34p and Sen15p); Saccharomyces cerevisiae [Yoshihisa 2007]
- tetramer (four different subunits alpha, beta, gamma, delta); Saccharomyces cerevisiae [Calvin 2008b]
- tetramer (heterotetramer, alpha2beta2 enzyme architecture, structure overview); Saccharolobus solfataricus [Tocchini-Valentini 2005]
- tetramer (homotetramer, alpha4 enzyme architecture, structure overview); Xenopus laevis, Methanocaldococcus jannaschii [Tocchini-Valentini 2005]

Molecular weight:
- 100000 Da (x * 100000, polypeptide A, + y * 52500, polypeptide B, + z * 40700, polypeptide C, + v * 29500, polypeptide D, + 4 minor polypeptides of MW 140000, 120000, 90000 and 70000 are detected in SDS-PAGE of most highly purified fraction, probably polypeptides B, C, and D exist as a trimeric complex and represent the tRNA splicing endonuclease); Saccharomyces cerevisiae [Green 1990]
- 146000 Da (deduced from gene sequences of subunits); Saccharomyces cerevisiae [Trotta 1997]
- 21700 Da (SDS-PAGE); Saccharolobus solfataricus [Calvin 2007]
- 29500 Da (x * 100000, polypeptide A, + y * 52500, polypeptide B, + z * 40700, polypeptide C, + v * 29500, polypeptide D, + 4 minor polypeptides of MW 140000, 120000, 90000 and 70000 are detected in SDS-PAGE of most highly purified fraction, probably polypeptides B, C, and D exist as a trimeric complex and represent the tRNA splicing endonuclease); Saccharomyces cerevisiae [Green 1990]
- 37000 Da (2 * 37000, SDS-PAGE); Haloferax volcanii [Kleman-Leyer 1997]
- 40700 Da (x * 100000, polypeptide A, + y * 52500, polypeptide B, + z * 40700, polypeptide C, + v * 29500, polypeptide D, + 4 minor polypeptides of MW 140000, 120000, 90000 and 70000 are detected in SDS-PAGE of most highly purified fraction, probably polypeptides B, C, and D exist as a trimeric complex and represent the tRNA splicing endonuclease); Saccharomyces cerevisiae [Green 1990]
- 45000 Da; Homo sapiens [Weitzer 2007a, Weitzer 2007b]
- 52500 Da (x * 100000, polypeptide A, + y * 52500, polypeptide B, + z * 40700, polypeptide C, + v * 29500, polypeptide D, + 4 minor polypeptides of MW 140000, 120000, 90000 and 70000 are detected in SDS-PAGE of most highly purified fraction, probably polypeptides B, C, and D exist as a trimeric complex and represent the tRNA splicing endonuclease); Saccharomyces cerevisiae [Green 1990]

pH optimum:
- 6 (assay at); Candidatus Micrarchaeum acidiphilum [Fujishima 2011]
- 6-9; Haloferax volcanii [Thompson 1989]
- 7.5 (assay at); Xenopus laevis, Haloferax volcanii, Saccharolobus solfataricus, Methanocaldococcus jannaschii, Archaeoglobus fulgidus, Nanoarchaeum equitans, Aeropyrum pernix [Attardi 1985, Thompson 1989, Tocchini-Valentini 2005, Randau 2005, Hirata 2011]
- 8 (assay at); Aeropyrum pernix [Okuda 2011]
- 8.5 (assay at); Sulfurisphaera tokodaii [Yoshinari 2005a]

pH range:
- 7-8 (active in the range); Saccharomyces cerevisiae [Peebles 1983]

Temperature optimum:
- 22 °C (assay at); Xenopus laevis [Attardi 1985, Gandini-Attardi 1990, Tocchini-Valentini 2005]
- 30 °C; Saccharomyces cerevisiae [Peebles 1983]
- 37 °C (assay at); Haloferax volcanii [Thompson 1989]
- 65 °C (assay at); Saccharolobus solfataricus, Methanocaldococcus jannaschii, Archaeoglobus fulgidus, Nanoarchaeum equitans, Aeropyrum pernix [Tocchini-Valentini 2005, Randau 2005, Hirata 2011]
- 70 °C (assay at); Sulfurisphaera tokodaii, Aeropyrum pernix [Yoshinari 2005a, Okuda 2011, Yoshinari 2005b]

Thermal stability:
- 37 °C (rapid inactivation above); Saccharomyces cerevisiae [Peebles 1983]

Storage:
- -70°C, stable for months; Xenopus laevis [Attardi 1985]

Crystal structure:
- catalytic subunit, X-ray diffraction structure determination and analysis at 3.1 A resolution; Saccharolobus solfataricus [Calvin 2005]
- Crystallization was performed at 44°C by the sitting-drop method using a Hydra II Plus One crystallization robot (Matrix Technology) with approximately 1500 conditions and a ratio of 200 nl precipitants to 200 nl protein solution.; Thermoplasma acidophilum [Kim 2007]
- hanging-drop vapor diffusion method; Candidatus Micrarchaeum acidiphilum [Hirata 2012]
- purified recombinant AFU-EndA, hanging-drop vapor diffusion method, 10 mg/ml protein solution is mixed in equal volumes with reservoir solution containing 2.2 M ammonium sulfate, 0.2 M potassium sodium tartrate tetrahydrate and 0.1 M sodium citrate, pH 5.6, several days, equilibration over 0.5 ml reservoir solution, 22°C, X-ray diffraction structure determination and analysis at 2.8 A resolution, molecular replacement; Archaeoglobus fulgidus [Hirata 2011]
- purified recombinant wild-type and mutant APE-EndAs, hanging-drop vapor diffusion method, 10 mg/ml protein solution is mixed in equal volumes with reservoir solution containing 0.25 M ammonium sulfate, 0.1 M sodium citrate, pH 5.6, 0.9 M lithium sulfate and 1 mM MgCl2, 1 day, equilibration over 0.5 ml reservoir solution, 22°C, X-ray diffraction structure determination and analysis at 2.8 A resolution, molecular replacement; Aeropyrum pernix [Hirata 2011]
- purified recombinant wild-type and mutant EndAs, method screening, sitting drop vapor diffusion technique, mixing of 0.001 ml protein solution with 0.001 ml reservoir solution containing 0.2 M NaCl, 0.1 M phosphate-citrate, pH 4.2, and 10% w/v PEG 3000, equilibration over 0.1 ml reservoir solution, 22°C, X-ray diffraction structure determmination and analysis at 1.7-2.3 A resolution, molecular replacement; Aeropyrum pernix [Okuda 2011]
- truncated active dimeric enzyme form lacking the N-terminal domain, hanging drop vapour diffusion method, 60 mg/ml protein is mixed with reservoir solution conatining 0.1 M sodium cacodylate, pH 6.5-6.8, 20 mM ammonium sulfate, and 0.3-0.4 M sodium acetate, approximately 30 days, X-ray diffraction structure determination and analysis at 2.0 A resolution; Archaeoglobus fulgidus [Zhang 2004]

Cloning:
- epsilon2 endonuclease, DNA and amino acid sequence determination and analysis, phylogenetic analysis, expression of C-terminally His6-tagged wild-type and mutant enzyme; Candidatus Micrarchaeum acidiphilum [Fujishima 2011]
- expressed in Escherichia coli Rosetta-gami (DE3) cells; Sulfurisphaera tokodaii [Yamazaki 2011]
- expression in Eschericha coli; Homo sapiens [Weitzer 2007b]
- expression in Escherichia coli; Sulfurisphaera tokodaii [Yoshinari 2005b]
- expression of genes NEQ205 and NEQ261 in Escherichia coli strain BL21(DE3), phylogenetic analysis; Nanoarchaeum equitans [Randau 2005]
- expression of His6-tagged wild-type and mutant EndAs in Escherichi coli strain Rosetta 2(DE3); Aeropyrum pernix [Okuda 2011]
- gene AFN, expression of truncated fully active dimeric enzyme form lacking the N-terminal domain in Escherichia coli strain BLR(DE3); Archaeoglobus fulgidus [Zhang 2004]
- gene ARCFU, DNA and amino acid sequence determination and analysis, expression of His-tagged enzyme in Escherichia coli strain BL21(DE3); Archaeoglobus fulgidus [Tocchini-Valentini 2005]
- gene METJA, DNA and amino acid sequence determination and analysis, expression of His-tagged enzyme in Escherichia coli strain BL21(DE3); Methanocaldococcus jannaschii [Tocchini-Valentini 2005]
- gene SULSO, DNA and amino acid sequence determination and analysis, coexpression of His-tagged SULSO alpha-subunit and untagged beta-subunit in Escherichia coli strain BL21(DE3); Saccharolobus solfataricus [Tocchini-Valentini 2005]
- gene XENLA, DNA and amino acid sequence determination and analysis, expression of His-tagged enzyme in Escherichia coli strain BL21(DE3); Xenopus laevis [Tocchini-Valentini 2005]
- genes endo1 and endo2, expression as His-tagged subunits forming the heterocomplex; Saccharolobus solfataricus [Calvin 2005]
- genes of all four subunits, each of them being essential; Saccharomyces cerevisiae [Trotta 1997]
- overexpression in Escherichia coli; Candidatus Micrarchaeum acidiphilum [Hirata 2012]
- overexpression of EndA in Escherichia coli strain Rosetta 2(DE3); Archaeoglobus fulgidus [Hirata 2011]
- overexpression of wild-type and mutant EndAs in Escherichia coli strain Rosetta 2(DE3); Aeropyrum pernix [Hirata 2011]
- two distinct genes endA, ORFs ST0358 and STS047, DNA and amino acid sequence determination and analysis of two ORFs encoding the enzyme, one ORF lacks the putative catalytic amino acid residue, individual expression in Escherichia coli reveals that both are components of an enzyme complex; Sulfurisphaera tokodaii [Yoshinari 2005a]
- two genes coding for different subunits; Arabidopsis thaliana [Akama 2000a]

Purification:
- chromatographic methods; Homo sapiens [Weitzer 2007b]
- copurification of recombinant His-tagged SULSO alpha-subunit and untagged beta-subunit from Escherichia coli strain BL21(DE3) by nickel affinity chromatography; Saccharolobus solfataricus [Tocchini-Valentini 2005]
- partial; Haloferax volcanii [Thompson 1989, Thompson 1988]
- partial, strain M304; Saccharomyces cerevisiae [Peebles 1983]
- recombinant EndA from Escherichia coli strain Rosetta 2(DE3) by heat treatment at 70°C for 30 min, followed by heparin affinity chromatography and gel filtration; Archaeoglobus fulgidus [Hirata 2011]
- recombinant His-tagged enzyme from Escherichia coli strain BL21(DE3) by nickel affinity chromatography; Xenopus laevis, Methanocaldococcus jannaschii, Archaeoglobus fulgidus [Tocchini-Valentini 2005]
- recombinant His-tagged subunits by nickel affinity chromatography; Saccharolobus solfataricus [Calvin 2005]
- recombinant truncated fully active dimeric enzyme form lacking the N-terminal domain from Escherichia coli strain BLR(DE3) to homogeneity; Archaeoglobus fulgidus [Zhang 2004]
- recombinant wild-type and mutant EndAs from Escherichia coli strain Rosetta 2(DE3) by heat treatment at 70°C for 30 min, followed by heparin affinity chromatography and gel filtration; Aeropyrum pernix [Hirata 2011]
- recombinant wild-type and mutant EndAs from Escherichia coli strain Rosetta 2(DE3) by heat treatment at 70°C for 30 min, followed by metal affinity chromatography and gel filtration; Aeropyrum pernix [Okuda 2011]
- TALON metal affinity resin column chromatography; Sulfurisphaera tokodaii [Yamazaki 2011]

Application:
- molecular biology (controlled RNA splicing in mammalian cells. mRNA modification technology that makes use of tRNA splicing endonuclease and its natural substrate, the bulge-helix-bulge structure. These components can perform both cis- and trans-splicing in cellular and animal models and may provide a convenient way to modulate gene expression using components independent of cellular regulatory networks. To use the Methanocaldococcus jannaschii enzyme in stable expression mammalian systems, variants are developed which are characterized by high efficiency and sustainable in vivo activity. The variants are created by the introduction of proper localization signals followed by mutagenesis and direct selection in mammalian cells. The best endonuclease variant shows 40fold higher activity compared to the parental enzyme and stable processing of 30% of the target mRNA. These variants show complete compatibility with long-term expression in mammalian cells, suggesting that they may be usefully applied in functional genomics and genetically modified animal models); Methanocaldococcus jannaschii [Putti 2013]

Names used:
- fourth type of archaeal tRNA splicing endonuclease; Candidatus Micrarchaeum acidiphilum [Fujishima 2011]
- AF endonuclease; Archaeoglobus fulgidus [Zhang 2004]
- AF_0900 (locus name); Archaeoglobus fulgidus [Tocchini-Valentini 2011]
- AFN; Archaeoglobus fulgidus [Zhang 2004]
- archaeal pre-tRNA splicing endonuclease; Archaeoglobus fulgidus [Tocchini-Valentini 2007]
- ARMAN-2 EndA; Candidatus Micrarchaeum acidiphilum [Hirata 2012]
- EndA; Aeropyrum pernix, Archaeoglobus fulgidus, Sulfurisphaera tokodaii, Methanocaldococcus jannaschii, Schizosaccharomyces pombe, Saccharolobus solfataricus, Thermoplasma acidophilum, Homo sapiens, Nanoarchaeum equitans, Pyrobaculum aerophilum, Methanopyrus kandleri, Candidatus Micrarchaeum acidiphilum ARMAN-2, Saccharomyces cerevisiae [Okuda 2011, Hirata 2011, Yoshinari 2005b, Putti 2013, Yamazaki 2011, Tocchini-Valentini 2011, Hirata 2019]
- EndATa; Thermoplasma acidophilum [Kim 2007]
- epsilon2 endonuclease; Candidatus Micrarchaeum acidiphilum [Fujishima 2011]
- Gamma-toxin; Escherichia coli [Lu 2008]
- hClp1; Homo sapiens [Weitzer 2007a, Weitzer 2007b]
- HEAB (human homologue to a hypothetical Caenorhabditis elegans ATP/GTP-binding protein); Homo sapiens [Weitzer 2007b]
- homing endonuclease; Tequatrovirus T4 [Gibb 2010]
- HSPC117 (subunit); Homo sapiens [Popow 2011]
- I-TevI; Tequatrovirus T4 [Gibb 2010]
- intron-encoded endonuclease; Tequatrovirus T4 [Gibb 2010]
- MJ1424 (locus name); Methanocaldococcus jannaschii [Tocchini-Valentini 2011, Tocchini-Valentini 2012]
- pre-tRNA splicing endonuclease; Schizosaccharomyces pombe, Archaeoglobus fulgidus, Methanocaldococcus jannaschii, Saccharolobus solfataricus [Tocchini-Valentini 2011]
- RNA splicing endonuclease; Saccharolobus solfataricus, Archaeoglobus fulgidus [Calvin 2005, Xue 2006, Calvin 2008a, Calvin 2007]
- RNA-splicing endonuclease; Archaeoglobus fulgidus, Saccharomyces cerevisiae [Zhang 2004, Calvin 2008b]
- Sen2 (catalytic core of the enzyme complex); Saccharomyces cerevisiae [Dhungel 2012]
- splicing endonuclease; Archaeoglobus fulgidus, Sulfurisphaera tokodaii, Nanoarchaeum equitans, Saccharomyces cerevisiae, Aeropyrum pernix [Zhang 2004, Yoshinari 2005a, Randau 2005, Xue 2006, Yoshihisa 2007, Okuda 2011, Hirata 2011, Yamazaki 2011]
- splicing endonuclease (ambiguous); Sulfurisphaera tokodaii [Yoshinari 2005b]
- ssol_1416 (locus name); Saccharolobus solfataricus [Tocchini-Valentini 2011]
- STK_03580 (locus name); Sulfurisphaera tokodaii [Yamazaki 2011]
- three-unit tRNA splicing endonuclease; Candidatus Micrarchaeum acidiphilum [Fujishima 2011]
- tRNA anticodon nucleases (ACNs); Escherichia coli [Lu 2008]
- tRNA endonuclease; Xenopus laevis, Saccharolobus solfataricus, Methanocaldococcus jannaschii, Archaeoglobus fulgidus, Schizosaccharomyces pombe [Tocchini-Valentini 2005, Tocchini-Valentini 2012]
- tRNA intron-splicing endonuclease; Thermoplasma acidophilum [Kim 2007]
- tRNA SEN; Saccharomyces cerevisiae [Dhungel 2012]
- tRNA splicing endonuclease; Homo sapiens, Candidatus Micrarchaeum acidiphilum, Saccharomyces cerevisiae [Weitzer 2007a, Fujishima 2011, Dhungel 2012]
- tRNA splicing ligase; Homo sapiens [Popow 2011]
- tRNA-splicing endonuclease; Schizosaccharomyces pombe, Methanocaldococcus jannaschii [Tocchini-Valentini 2012]
- tRNA-splicing endonuclease mutations cause pontocerebellar hypoplasia (Homo sapiens) Homo sapiens; Homo sapiens [Budde 2008]

References:
[Attardi 1985] Attardi, D.G.; Margarit, I.; Tocchini-Valentini, G.P. Structural alterations in mutant precursors of the yeast tRNALeu3 gene which behave as defective substrates for a highly purified splicing endoribonuclease (1985), EMBO J., 4, 3289-3297.
[Peebles 1983] Peebles, C.L.; Gegenheimer, P.; Abelson, J. Precise excision of intervening sequences from precursor tRNAs by a membrane-associated yeast endonuclease (1983), Cell, 32, 525-536.
[Thompson 1989] Thompson, L.D.; Brandon, L.D.; Nieuwlandt, D.T.; Daniels, C.J. Transfer RNA intron processing in the halophilic archaebacteria (1989), Can. J. Microbiol., 35, 36-42.
[Thompson 1988] Thompson, L.D.; Daniels, C.J. A tRNA(Trp) intron endonuclease from Halobacterium volcanii. Unique substrate recognition properties (1988), J. Biol. Chem., 263, 17951-17959.
[Green 1990] Green, P.R.; Abelson, J.N. Highly purified transfer RNA splicing endonuclease from Saccharomyces cerevisiae (1990), Methods Enzymol., 181, 471-480.
[Gandini-Attardi 1990] Gandini-Attardi, D.; Baldi, I.M.; Mattoccia, E.; Tocchini-Valentini, G.P. Transfer RNA splicing endonuclease from Xenopus laevis (1990), Methods Enzymol., 181, 510-517.
[Stange 1988] Stange, N.; Gross, H.J.; Beier, H. Wheat germ splicing endonuclease is highly specific for plant pre-tRNAs (1988), EMBO J., 7, 3823-3828.
[Kleman-Leyer 1997] Kleman-Leyer, K.; Armbruster, D.W.; Daniels, C.J. Properties of H. volcanii tRNA intron endonuclease reveal a relationship between the archaeal and eucaryal tRNA intron processing systems (1997), Cell, 89, 839-847.
[Trotta 1997] Trotta, C.R.; Miao, F.; Arn, E.A.; Stevens, S.W.; Ho, C.K.; Rauhut, R.; Abelson, J.N. The yeast tRNA splicing endonuclease: a tetrameric enzyme with two active site subunits homologous to the archaeal tRNA endonucleases (1997), Cell, 89, 849-858.
[Yoshihisa 2003] Yoshihisa, T.; Yunoki-Esaki, K.; Ohshima, C.; Tanaka, N.; Endo, T. Possibility of cytoplasmic pre-tRNA splicing: the yeast tRNA splicing endonuclease mainly localizes on the mitochondria (2003), Mol. Biol. Cell, 14, 3266-3279.
[Akama 2000a] Akama, K.; Junker, V.; Beier, H. Identification of two catalytic subunits of tRNA splicing endonuclease from Arabidopsis thaliana (2000), Gene, 257, 177-185.
[Li 2000] Li, H.; Abelson, J. Crystal structure of a dimeric archaeal splicing endonuclease (2000), J. Mol. Biol., 302, 639-648.
[Zhang 2004] Zhang, Y.; Li, H. Structure determination of a truncated dimeric splicing endonuclease in pseudo-face-centered space group P2(1)2(1)2 (2004), Acta Crystallogr. Sect. D, 60, 447-452.
[Yoshinari 2005a] Yoshinari, S.; Fujita, S.; Masui, R.; Kuramitsu, S.; Yokobori, S.; Kita, K.; Watanabe, Y. Functional reconstitution of a crenarchaeal splicing endonuclease in vitro (2005), Biochem. Biophys. Res. Commun., 334, 1254-1259.
[Calvin 2005] Calvin, K.; Hall, M.D.; Xu, F.; Xue, S.; Li, H. Structural characterization of the catalytic subunit of a novel RNA splicing endonuclease (2005), J. Mol. Biol., 353, 952-960.
[Tocchini-Valentini 2005] Tocchini-Valentini, G.D.; Fruscoloni, P.; Tocchini-Valentini, G.P. Coevolution of tRNA intron motifs and tRNA endonuclease architecture in archaea (2005), Proc. Natl. Acad. Sci. USA, 102, 15418-15422.
[Randau 2005] Randau, L.; Calvin, K.; Hall, M.; Yuan, J.; Podar, M.; Li, H.; Soll, D. The heteromeric Nanoarchaeum equitans splicing endonuclease cleaves noncanonical bulge-helix-bulge motifs of joined tRNA halves (2005), Proc. Natl. Acad. Sci. USA, 102, 17934-17939.
[Xue 2006] Xue, S.; Calvin, K.; Li, H. RNA recognition and cleavage by a splicing endonuclease (2006), Science, 312, 906-910.
[Lu 2008] Lu, J.; Esberg, A.; Huang, B.; Bystroem, A.S. Kluyveromyces lactis gamma-toxin, a ribonuclease that recognizes the anticodon stem loop of tRNA (2008), Nucleic Acids Res., 36, 1072-1080.
[Calvin 2008a] Calvin, K.; Xue, S.; Ellis, C.; Mitchell, M.H.; Li, H. Probing the catalytic triad of an archaeal RNA splicing endonuclease (2008), Biochemistry, 47, 13659-13665.
[Budde 2008] Budde, B.S.; Namavar, Y.; Barth, P.G.; Poll-The, B.T.; Nuernberg, G.; Becker, C.; van Ruissen, F.; Weterman, M.A.; Fluiter, K.; te Beek, E.T.; et al. tRNA splicing endonuclease mutations cause pontocerebellar hypoplasia (2008), Nat. Genet., 40, 1113-1118.
[Weitzer 2007a] Weitzer, S.; Martinez, J. hClp1: a novel kinase revitalizes RNA metabolism (2007), Cell Cycle, 6, 2133-2137.
[Calvin 2008b] Calvin, K.; Li, H. RNA-splicing endonuclease structure and function (2008), Cell. Mol. Life Sci., 65, 1176-1185.
[Yoshihisa 2007] Yoshihisa, T.; Ohshima, C.; Yunoki-Esaki, K.; Endo, T. Cytoplasmic splicing of tRNA in Saccharomyces cerevisiae (2007), Genes Cells, 12, 285-297.
[Kim 2007] Kim, Y.K.; Mizutani, K.; Rhee, K.H.; Nam, K.H.; Lee, W.H.; Lee, E.H.; Kim, E.E.; Park, S.Y.; Hwang, K.Y. Structural and mutational analysis of tRNA intron-splicing endonuclease from Thermoplasma acidophilum DSM 1728: catalytic mechanism of tRNA intron-splicing endonucleases (2007), J. Bacteriol., 189, 8339-8346.
[Calvin 2007] Calvin, K.; Li, H. Achieving specific RNA cleavage activity by an inactive splicing endonuclease subunit through engineered oligomerization (2007), J. Mol. Biol., 366, 642-649.
[Weitzer 2007b] Weitzer, S.; Martinez, J. The human RNA kinase hClp1 is active on 3 transfer RNA exons and short interfering RNAs (2007), Nature, 447, 222-226.
[Tocchini-Valentini 2007] Tocchini-Valentini, G.D.; Fruscoloni, P.; Tocchini-Valentini, G.P. The dawn of dominance by the mature domain in tRNA splicing (2007), Proc. Natl. Acad. Sci. USA, 104, 12300-12305.
[Okuda 2011] Okuda, M.; Shiba, T.; Inaoka, D.K.; Kita, K.; Kurisu, G.; Mineki, S.; Harada, S.; Watanabe, Y.; Yoshinari, S. A conserved lysine residue in the crenarchaea-specific loop is important for the crenarchaeal splicing endonuclease activity (2011), J. Mol. Biol., 405, 92-104.
[Gibb 2010] Gibb, E.A.; Edgell, D.R. Better late than early: delayed translation of intron-encoded endonuclease I-TevI is required for efficient splicing of its host group I intron (2010), Mol. Microbiol., 78, 35-46.
[Hirata 2011] Hirata, A.; Kitajima, T.; Hori, H. Cleavage of intron from the standard or non-standard position of the precursor tRNA by the splicing endonuclease of Aeropyrum pernix, a hyper-thermophilic Crenarchaeon, involves a novel RNA recognition site in the Crenarchaea specific loop (2011), Nucleic Acids Res., 39, 9376-9389.
[Fujishima 2011] Fujishima, K.; Sugahara, J.; Miller, C.S.; Baker, B.J.; Di Giulio, M.; Takesue, K.; Sato, A.; Tomita, M.; Banfield, J.F.; Kanai, A. A novel three-unit tRNA splicing endonuclease found in ultrasmall Archaea possesses broad substrate specificity (2011), Nucleic Acids Res., 39, 9695-9704.
[Yoshinari 2005b] Yoshinari, S.; Fujita, S.; Masui, R.; Kuramitsu, S.; Yokobori, S.; Kita, K.; Watanabe, Y. Functional reconstitution of an archaeal splicing endonuclease in vitro (2005), Nucleic Acids Symp. Ser., 49, 103-104.
[Tocchini-Valentini 2009] Tocchini-Valentini, G.D.; Fruscoloni, P.; Tocchini-Valentini, G.P. Processing of multiple-intron-containing pretRNA (2009), Proc. Natl. Acad. Sci. USA, 106, 20246-20251.
[Putti 2013] Putti, S.; Calandra, P.; Rossi, N.; Scarabino, D.; Deidda, G.; Tocchini-Valentini, G.P. Highly efficient, in vivo optimized, archaeal endonuclease for controlled RNA splicing in mammalian cells (2013), FASEB J., 27, 3466-3477.
[Dhungel 2012] Dhungel, N.; Hopper, A.K. Beyond tRNA cleavage: novel essential function for yeast tRNA splicing endonuclease unrelated to tRNA processing (2012), Genes Dev., 26, 503-514.
[Hirata 2012] Hirata, A.; Fujishima, K.; Yamagami, R.; Kawamura, T.; Banfield, J.F.; Kanai, A.; Hori, H. X-ray structure of the fourth type of archaeal tRNA splicing endonuclease: insights into the evolution of a novel three-unit composition and a unique loop involved in broad substrate specificity (2012), Nucleic Acids Res., 40, 10554-10566.
[Yamazaki 2011] Yamazaki, S.; Yoshinari, S.; Kita, K.; Watanabe, Y.; Kawarabayasi, Y. Identification of an entire set of tRNA molecules and characterization of cleavage sites of the intron-containing tRNA precursors in acidothermophilic crenarchaeon Sulfolobus tokodaii strain7 (2011), Gene, 489, 103-110.
[Tocchini-Valentini 2011] Tocchini-Valentini, G.D.; Fruscoloni, P.; Tocchini-Valentini, G.P. Evolution of introns in the archaeal world (2011), Proc. Natl. Acad. Sci. USA, 108, 4782-4787.
[Tocchini-Valentini 2012] Tocchini-Valentini, G.D.; Tocchini-Valentini, G.P. Avatar pre-tRNAs help elucidate the properties of tRNA-splicing endonucleases that produce tRNA from permuted genes (2012), Proc. Natl. Acad. Sci. USA, 109, 21325-21329.
[Popow 2011] Popow, J.; Englert, M.; Weitzer, S.; Schleiffer, A.; Mierzwa, B.; Mechtler, K.; Trowitzsch, S.; Will, C.L.; Luehrmann, R.; Soell, D.; Martinez, J. HSPC117 is the essential subunit of a human tRNA splicing ligase complex (2011), Science, 331, 760-764.
[Hirata 2019] Hirata, A. Recent insights into the structure, function, and evolution of the RNA-splicing endonucleases (2019), Front. Genet., 10, 103 .